Organism: Arabidopsis thaliana

Receptors in cell-cell communication lists:
CDC48: listed by PlantPhoneDB; from STRING; from IntAct; from interactome2.0
RGS1 (Regulator of G protein signaling 1): listed by PlantPhoneDB; from BIOGRID

Ligand: CDC48C
Protein name: Cell division control protein 48 homolog C